MNXR142904: Sulfoglycolithocholate(2-) exchange

Reaction: glycolithocholate 3-sulfate (MNXM1371797) [side 1] = glycolithocholate 3-sulfate (MNXM1371797) [side 2]
Mass and charge balanced. Transport between compartments.

The same reaction in each source database:
- BiGG EX_HC02197_e (Sulfoglycolithocholate(2-) exchange): Sulfoglycolithocholate(2-) [model boundary] = Sulfoglycolithocholate(2-) [extracellular]
- BiGG SK_HC02197_c (Sink for Sulfoglycolithocholate): Sulfoglycolithocholate(2-) [model boundary] = Sulfoglycolithocholate(2-) [cytosol]
